Pathway figure: Toll-like receptors and IL-1 receptor family signaling pathways
Paper: Various Forms of Tissue Damage and Danger Signals Following Hematopoietic Stem-Cell Transplantation. Abdulraouf Ramadan, et al. Front Immunol. 2015;6:14. PMC4309199, F2
Candidate Homo sapiens genes, from OCR of the figure and alias matching: TLR6, TLR5, TLR2, TLR4, TLR7, TLR3, MYD88

Caption: Toll-like receptors and IL-1 receptor family signaling pathways. ST2L (IL-33r) and IL-1r signal through the MyD88, IRAK4, and TRAF6 pathway. ST2L and IL-1r share this pathway with most TLRs. Binding of ST2L, IL-1r, and TLRs activates NF-κb, resulting in the release of inflammatory cytokines. Most TLRs signal through MyD88 expect for TLR3, which signals through the TRIF pathway. TLR4 can signal through both MyD88 and TRIF. TLR3, TLR7/TLR8, and TLR9 are expressed in the endosome while other TLRs are expressed on the cell surface. TLR1 and TLR6 recognize their ligand with TLR2 heterodimers.
